Organism: Homo sapiens
Source: UniProt tissue, tissue

Members (3):
CSNK1D, DHRS2, HCST

Category: Hemopoietic cells